# Interferon-induced, double-stranded RNA-activated protein kinase (gene EIF2AK2, UniProt P19525, HMDBP08840, locus 2p22-p21); also called Eukaryotic translation initiation factor 2-alpha kinase 2, Interferon-inducible RNA-dependent protein kinase, P1/eIF-2A protein kinase, PKR, Protein kinase RNA-activated, eIF-2A protein kinase 2, p68 kinase

Organism: Homo sapiens
EC: 2.7.11.1, 2.7.10.2
Location: Cytoplasmic
General function: Involved in double-stranded RNA binding
Specific function: Following activation by double-stranded RNA in the presence of ATP, the kinase becomes autophosphorylated and can catalyze the phosphorylation of the translation initiation factor EIF2S1, which leads to an inhibition of the initiation of protein synthesis. Double-stranded RNA is generated during the course of a viral infection
Domains: dsrm (PF00035), Pkinase (PF00069)

## Associated metabolites
Manganese; Adenosine triphosphate; ADP

## Gene Ontology
Component: cell part; intracellular
Function: nucleic acid binding; protein serine/threonine kinase activity; protein kinase activity; double-stranded rna binding; rna binding; purine nucleoside binding; binding; catalytic activity; transferase activity; transferase activity, transferring phosphorus-containing groups; kinase activity; nucleoside binding; adenyl nucleotide binding; adenyl ribonucleotide binding; atp binding
Process: phosphorylation; protein amino acid phosphorylation; phosphate metabolic process; phosphorus metabolic process; cellular metabolic process; metabolic process

## References
PMID 14702039, PMID 15815621, PMID 15489334, PMID 18669648, PMID 19690332, PMID 17344846, PMID 15207627, PMID 1695551, PMID 1373553, PMID 8921913, PMID 8812437, PMID 9726442, PMID 8576172, PMID 9079663, PMID 9143277, PMID 9781815, PMID 10390359, PMID 11152499, PMID 11337501, PMID 9736623, PMID 16179258